Jak-STAT signaling pathway (SBML model, repository biomodels-net/path2models)

Organism: Homo sapiens
Annotated as: KEGG hsa04630, GO:0007259

Model of “Jak-STAT signaling pathway” in “Homo sapiens (human)”
The Janus kinase/signal transducers and activators of transcription (JAK/STAT) pathway is one of a handful of pleiotropic cascades used to transduce a multitude of signals for development and homeostasis in animals, from humans to flies. In mammals, the JAK/STAT pathway is the principal signaling mechanism for a wide array of cytokines and growth factors. Following the binding of cytokines to their cognate receptor, STATs are activated by members of the JAK family of tyrosine kinases. Once activated, they dimerize and translocate to the nucleus and modulate the expression of target genes. In addition to the activation of STATs, JAKs mediate the recruitment of other molecules such as the MAP kinases, PI3 kinase etc. These molecules process downstream signals via the Ras-Raf-MAP kinase and PI3 kinase pathways which results in the activation of additional transcription factors.
Original Entry
KGML comment: “Creation date: Mar 31, 2009 10:11:12 +0900 (JST)”
KGML version was: 0.71

Compartments: Jak-STAT signaling pathway (size 1)

Species
- SPRY: symbol qual_SPRY; KEGG hsa:10251; KEGG hsa:10252; KEGG hsa:10253; KEGG hsa:81848; GeneID 10251; GeneID 10252; GeneID 10253; GeneID 81848. Original Kegg Entry Description for “SPRY3, HSPRY3”: sprouty homolog 3 (Drosophila) Description for “SPRY1, hSPRY1”: sprouty homolog 1, antagonist of FGF signaling (Drosophila) Description for “SPRY2, MGC23039, hSPRY2”: sprouty homolog 2 (Drosophila) Description for “SPRY4”: sprouty homolog 4 (Drosophila)
- SPRED: symbol qual_SPRED; KEGG hsa:161742; KEGG hsa:200734; GeneID 161742; GeneID 200734; OMIM:609291; OMIM:609292; Ensembl ENSG00000166068; Ensembl ENSG00000198369. Original Kegg Entry Description for “SPRED1, FLJ33903, NFLS”: sprouty-related, EVH1 domain containing 1 Description for “SPRED2, FLJ21897, FLJ31917, MGC163164, Spred-2”: sprouty-related, EVH1 domain containing 2
- BCL2L1: symbol qual_BCL2L1; KEGG hsa:598; GeneID 598; OMIM:600039; Ensembl ENSG00000171552; UniProt Q07817 BCL2L1; UniProt Q5TE63; hgnc HGNC:992. Original Kegg Entry Description for “BCL2L1, BCL-XL/S, BCL2L, BCLX, BCLXL, BCLXS, Bcl-X, DKFZp781P2092, PPP1R52, bcl-xL, bcl-xS”: BCL2-like 1
- CCND: symbol qual_CCND; KEGG hsa:595; KEGG hsa:894; KEGG hsa:896; GeneID 595; GeneID 894; GeneID 896; OMIM:168461; OMIM:123833. Original Kegg Entry Description for “CCND1, BCL1, D11S287E, PRAD1, U21B31”: cyclin D1 Description for “CCND2, KIAK0002, MGC102758”: cyclin D2 Description for “CCND3”: cyclin D3
- MYC: symbol qual_MYC; KEGG hsa:4609; GeneID 4609; OMIM:190080; Ensembl ENSG00000136997; UniProt P01106 MYC; hgnc HGNC:7553. Original Kegg Entry Description for “MYC, MRTL, bHLHe39, c-Myc”: v-myc myelocytomatosis viral oncogene homolog (avian)
- AKT: symbol qual_AKT; KEGG hsa:10000; KEGG hsa:207; KEGG hsa:208; GeneID 10000; GeneID 207; GeneID 208; OMIM:611223; OMIM:164730. Original Kegg Entry Description for “AKT3, DKFZp434N0250, PKB-GAMMA, PKBG, PRKBG, RAC-PK-gamma, RAC-gamma, STK-2”: v-akt murine thymoma viral oncogene homolog 3 (protein kinase B, gamma) (EC:2.7.11.1) Description for “AKT1, AKT, MGC99656, PKB, PKB-ALPHA, PRKBA, RAC, RAC-ALPHA”: v-akt murine thymoma viral oncogene homolog 1 Description for “AKT2, PKBB, PKBBETA, PRKBB, RAC-BETA”: v-akt murine thymoma viral oncogene homolog 2
- PIK3: symbol qual_PIK3; KEGG hsa:23533; KEGG hsa:5290; KEGG hsa:5291; KEGG hsa:5293; KEGG hsa:5294; KEGG hsa:5295; KEGG hsa:5296; KEGG hsa:8503. Original Kegg Entry Description for “PIK3R5, F730038I15Rik, FLJ26116, FOAP-2, P101-PI3K, p101”: phosphoinositide-3-kinase, regulatory subunit 5 Description for “PIK3CA, MGC142161, MGC142163, PI3K, p110-alpha”: phosphoinositide-3-kinase, catalytic, alpha polypeptide Description for “PIK3CB, DKFZp779K1237, MGC133043, P110BETA, PI3K, PI3KBETA, PIK3C1”: phosphoinositide-3-kinase, catalytic, beta polypeptide (EC:2.7.1.153) Description for “PIK3CD, P110DELTA, PI3K, p110D”: phosphoinositide-3-kinase, catalytic, delta polypeptide (EC:2.7.1.153) Description for “PIK3CG, PI3CG, PI3K, PI3Kgamma, PIK3”: p
- SOS: symbol qual_SOS; KEGG hsa:6654; KEGG hsa:6655; GeneID 6654; GeneID 6655; OMIM:182530; OMIM:601247; Ensembl ENSG00000115904; Ensembl ENSG00000100485. Original Kegg Entry Description for “SOS1, GF1, GGF1, GINGF, HGF, NS4”: son of sevenless homolog 1 (Drosophila) Description for “SOS2, FLJ25596”: son of sevenless homolog 2 (Drosophila)
- GRB2: symbol qual_GRB2; KEGG hsa:2885; GeneID 2885; OMIM:108355; Ensembl ENSG00000177885; UniProt P62993 GRB2; UniProt B0LPF3; hgnc HGNC:4566. Original Kegg Entry Description for “GRB2, ASH, EGFRBP-GRB2, Grb3-3, MST084, MSTP084, NCKAP2”: growth factor receptor-bound protein 2
- PTPN11: symbol qual_PTPN11; KEGG hsa:5781; GeneID 5781; OMIM:176876; Ensembl ENSG00000179295; UniProt Q06124 PTPN11; hgnc HGNC:9644; EC 3.1.3.48. Original Kegg Entry Description for “PTPN11, BPTP3, CFC, MGC14433, NS1, PTP-1D, PTP2C, SH-PTP2, SH-PTP3, SHP2”: protein tyrosine phosphatase, non-receptor type 11
- CISH: symbol qual_CISH; KEGG hsa:1154; GeneID 1154; OMIM:602441; Ensembl ENSG00000114737; UniProt Q9NSE2 CISH; hgnc HGNC:1984. Original Kegg Entry Description for “CISH, CIS, CIS-1, G18, SOCS”: cytokine inducible SH2-containing protein
- PIM1: symbol qual_PIM1; KEGG hsa:5292; GeneID 5292; OMIM:164960; Ensembl ENSG00000137193; UniProt P11309 PIM1; hgnc HGNC:8986; EC 2.7.11.1. Original Kegg Entry Description for “PIM1, PIM”: pim-1 oncogene (EC:2.7.11.1)
- SOCS: symbol qual_SOCS; KEGG hsa:122809; KEGG hsa:30837; KEGG hsa:8651; KEGG hsa:8835; KEGG hsa:9021; KEGG hsa:9655; GeneID 122809; GeneID 30837. Original Kegg Entry Description for “SOCS4, DKFZp686J1568, SOCS7”: suppressor of cytokine signaling 4 Description for “SOCS7, NAP4, NCKAP4”: suppressor of cytokine signaling 7 Description for “SOCS1, CIS1, CISH1, JAB, SOCS-1, SSI-1, SSI1, TIP3”: suppressor of cytokine signaling 1 Description for “SOCS2, CIS2, Cish2, SOCS-2, SSI-2, SSI2, STATI2”: suppressor of cytokine signaling 2 Description for “SOCS3, ATOD4, CIS3, Cish3, MGC71791, SOCS-3, SSI-3, SSI3”: suppressor of cytokine signaling 3 Description for “SOCS5, CIS6, CISH6, Cish5, KIAA0671, SOCS-5”: suppressor of cytokine signaling 5
- EP300: symbol qual_EP300; KEGG hsa:1387; KEGG hsa:2033; GeneID 1387; GeneID 2033; OMIM:600140; OMIM:602700; Ensembl ENSG00000005339; Ensembl ENSG00000100393. Original Kegg Entry Description for “CREBBP, CBP, KAT3A, RSTS”: CREB binding protein (EC:2.3.1.48) Description for “EP300, KAT3B, RSTS2, p300”: E1A binding protein p300
- IRF9: symbol qual_IRF9; KEGG hsa:10379; GeneID 10379; OMIM:147574; Ensembl ENSG00000213928; UniProt Q00978 IRF9; hgnc HGNC:6131. Original Kegg Entry Description for “IRF9, IRF-9, ISGF3, ISGF3G, p48”: interferon regulatory factor 9
- STAT: symbol qual_STAT; KEGG hsa:6772; KEGG hsa:6773; KEGG hsa:6774; KEGG hsa:6775; KEGG hsa:6776; KEGG hsa:6777; KEGG hsa:6778; GeneID 6772. Original Kegg Entry Description for “STAT1, CANDF7, DKFZp686B04100, ISGF-3, STAT91”: signal transducer and activator of transcription 1, 91kDa Description for “STAT2, ISGF-3, MGC59816, P113, STAT113”: signal transducer and activator of transcription 2, 113kDa Description for “STAT3, APRF, FLJ20882, HIES, MGC16063”: signal transducer and activator of transcription 3 (acute-phase response factor) Description for “STAT4, SLEB11”: signal transducer and activator of transcription 4 Description for “STAT5A, MGF, STAT5”: signal transducer and activator of transcription 5A Description for “STAT5B, STA
- PIAS: symbol qual_PIAS; KEGG hsa:10401; KEGG hsa:51588; KEGG hsa:8554; KEGG hsa:9063; GeneID 10401; GeneID 51588; GeneID 8554; GeneID 9063. Original Kegg Entry Description for “PIAS3, FLJ14651, ZMIZ5”: protein inhibitor of activated STAT, 3 Description for “PIAS4, FLJ12419, MGC35296, PIASY, Piasg, ZMIZ6”: protein inhibitor of activated STAT, 4 Description for “PIAS1, DDXBP1, GBP, GU/RH-II, MGC141878, MGC141879, ZMIZ3”: protein inhibitor of activated STAT, 1 Description for “PIAS2, ARIP3, DIP, MGC102682, MIZ, MIZ1, PIASX, PIASX-ALPHA, PIASX-BETA, SIZ2, ZMIZ4”: protein inhibitor of activated STAT, 2
- PTPN6: symbol qual_PTPN6; KEGG hsa:5777; GeneID 5777; OMIM:176883; Ensembl ENSG00000111679; UniProt P29350 PTPN6; UniProt Q53XS4; UniProt G3V0F8 PTPN6; UniProt Q9UK67 PTPN6. Original Kegg Entry Description for “PTPN6, HCP, HCPH, HPTP1C, PTP-1C, SH-PTP1, SHP-1, SHP-1L, SHP1”: protein tyrosine phosphatase, non-receptor type 6
- CBL: symbol qual_CBL; KEGG hsa:23624; KEGG hsa:867; KEGG hsa:868; GeneID 23624; GeneID 867; GeneID 868; OMIM:608453; OMIM:165360. Original Kegg Entry Description for “CBLC, CBL-3, CBL-SL, RNF57”: Cas-Br-M (murine) ecotropic retroviral transforming sequence c Description for “CBL, C-CBL, CBL2, NSLL, RNF55”: Cas-Br-M (murine) ecotropic retroviral transforming sequence Description for “CBLB, Cbl-b, DKFZp686J10223, DKFZp779A0729, DKFZp779F1443, FLJ36865, FLJ41152, RNF56”: Cas-Br-M (murine) ecotropic retroviral transforming sequence b
- STAM: symbol qual_STAM; KEGG hsa:10254; KEGG hsa:8027; GeneID 10254; GeneID 8027; OMIM:606244; OMIM:601899; Ensembl ENSG00000115145; Ensembl ENSG00000136738. Original Kegg Entry Description for “STAM2, DKFZp564C047, Hbp, STAM2A, STAM2B”: signal transducing adaptor molecule (SH3 domain and ITAM motif) 2 Description for “STAM, DKFZp686J2352, STAM-1, STAM1”: signal transducing adaptor molecule (SH3 domain and ITAM motif) 1
- TYK2: symbol qual_TYK2; KEGG hsa:3716; KEGG hsa:3717; KEGG hsa:3718; KEGG hsa:7297; GeneID 3716; GeneID 3717; GeneID 3718; GeneID 7297. Original Kegg Entry Description for “JAK1, JAK1A, JAK1B, JTK3”: Janus kinase 1 (EC:2.7.10.2) Description for “JAK2, JTK10”: Janus kinase 2 Description for “JAK3, JAK-3, JAK3_HUMAN, JAKL, L-JAK, LJAK”: Janus kinase 3 (EC:2.7.10.2) Description for “TYK2, JTK1”: tyrosine kinase 2 (EC:2.7.10.2)
- IL22RA1: symbol qual_IL22RA1; KEGG hsa:116379; KEGG hsa:1271; KEGG hsa:1438; KEGG hsa:1439; KEGG hsa:1441; KEGG hsa:149233; KEGG hsa:163702; KEGG hsa:2057. Original Kegg Entry Description for “IL22RA2, CRF2-10, CRF2-S1, CRF2X, IL-22BP, IL-22RA2, MGC150509, MGC150510”: interleukin 22 receptor, alpha 2 Description for “CNTFR, MGC1774”: ciliary neurotrophic factor receptor Description for “CSF2RA, CD116, CDw116, CSF2R, CSF2RAX, CSF2RAY, CSF2RX, CSF2RY, GM-CSF-R-alpha, GMCSFR, GMR, MGC3848, MGC4838”: colony stimulating factor 2 receptor, alpha, low-affinity (granulocyte-macrophage) Description for “CSF2RB, CD131, CDw131, IL3RB, IL5RB”: colony stimulating factor 2 receptor, beta, low-affinity (granulocyte-macrophage) Description for “CSF3R, CD114, GCS
- OSM: symbol qual_OSM; KEGG hsa:1270; KEGG hsa:1440; KEGG hsa:1489; KEGG hsa:23529; KEGG hsa:3569; KEGG hsa:3589; KEGG hsa:3592; KEGG hsa:3593. Original Kegg Entry Description for “CNTF, HCNTF”: ciliary neurotrophic factor Description for “CSF3, C17orf33, CSF3OS, GCSF, MGC45931, G-CSF”: colony stimulating factor 3 (granulocyte) Description for “CTF1, CT-1, CT1”: cardiotrophin 1 Description for “CLCF1, BSF-3, BSF3, CISS2, CLC, NNT-1, NNT1, NR6”: cardiotrophin-like cytokine factor 1 Description for “IL6, BSF2, HGF, HSF, IFNB2, IL-6”: interleukin 6 (interferon, beta 2) Description for “IL11, AGIF, IL-11”: interleukin 11 Description for “IL12A, CLMF, IL-12A, NFSK, NKSF1, P35”: interleukin 12A (natural killer cell stimulatory factor 1, cyt
- IL4: symbol qual_IL4; KEGG hsa:1437; KEGG hsa:3558; KEGG hsa:3562; KEGG hsa:3565; KEGG hsa:3567; KEGG hsa:3574; KEGG hsa:3578; KEGG hsa:3596. Original Kegg Entry Description for “CSF2, GMCSF, MGC131935, MGC138897”: colony stimulating factor 2 (granulocyte-macrophage) Description for “IL2, IL-2, TCGF, lymphokine”: interleukin 2 Description for “IL3, IL-3, MCGF, MGC79398, MGC79399, MULTI-CSF”: interleukin 3 (colony-stimulating factor, multiple) Description for “IL4, BCGF-1, BCGF1, BSF-1, BSF1, IL-4, MGC79402”: interleukin 4 Description for “IL5, EDF, IL-5, TRF”: interleukin 5 (colony-stimulating factor, eosinophil) Description for “IL7, IL-7”: interleukin 7 Description for “IL9, HP40, IL-9, P40”: interleukin 9 Description for “IL13, A
- IFNA21: symbol qual_IFNA21; KEGG hsa:11009; KEGG hsa:282616; KEGG hsa:282617; KEGG hsa:282618; KEGG hsa:29949; KEGG hsa:338376; KEGG hsa:3439; KEGG hsa:3440. Original Kegg Entry Description for “IL24, C49A, FISP, IL10B, MDA7, MOB5, ST16”: interleukin 24 Description for “IL28A, IFNL2, IL-28A”: interleukin 28A (interferon, lambda 2) Description for “IL28B, IFNL3, IL-28B, IL28C”: interleukin 28B (interferon, lambda 3) Description for “IL29, IFNL1, IL-29”: interleukin 29 (interferon, lambda 1) Description for “IL19, IL-10C, MDA1, NG.1, ZMDA1”: interleukin 19 Description for “IFNE, IFN-E, IFNE1, IFNT1, MGC119018, MGC119020, PRO655”: interferon, epsilon Description for “IFNA1, IFL, IFN, IFN-ALPHA, IFN-alphaD, IFNA13, IFNA@, MGC138207, MGC138505, MGC13850
- GH2: symbol qual_GH2; KEGG hsa:1442; KEGG hsa:2056; KEGG hsa:2688; KEGG hsa:2689; KEGG hsa:5617; KEGG hsa:7173; GeneID 1442; GeneID 2056. Original Kegg Entry Description for “CSH1, CS-1, CSA, CSMT, FLJ75407, PL, hCS-A”: chorionic somatomammotropin hormone 1 (placental lactogen) Description for “EPO, EP, MGC138142, MVCD2”: erythropoietin Description for “GH1, GH, GH-N, GHN, IGHD1B, hGH-N”: growth hormone 1 Description for “GH2, GH-V, GHL, GHV, hGH-V”: growth hormone 2 Description for “PRL”: prolactin Description for “TPO, MSA, TDH2A, TPX”: thyroid peroxidase (EC:1.11.1.8)
- Ubiquitin mediated proteolysis: symbol qual_Ubiquitin_mediated_proteolysis; KEGG hsa04120; GO:0016567. Original Kegg Entry Ubiquitin mediated proteolysis - Homo sapiens (human)
- Cell cycle: symbol qual_Cell_cycle; KEGG hsa04110; GO:0000278. Original Kegg Entry Cell cycle - Homo sapiens (human)
- Apoptosis: symbol qual_Apoptosis; KEGG hsa04210; GO:0006915. Original Kegg Entry Apoptosis - Homo sapiens (human)
- MAPK signaling pathway: symbol qual_MAPK_signaling_pathway; KEGG hsa04010. Original Kegg Entry MAPK signaling pathway - Homo sapiens (human)
- Cytokine-cytokine receptor interaction: symbol qual_Cytokinecytokine_receptor_interaction; KEGG hsa04060. Original Kegg Entry Cytokine-cytokine receptor interaction - Homo sapiens (human)

Logical rules
- TYK2: 
   inputs: IL22RA1 (regulates)
- STAT: 
   inputs: TYK2 (regulates)
- PTPN11: 
   inputs: TYK2 (regulates)
- PIK3: 
   inputs: TYK2 (regulates)
- AKT: 
   inputs: PIK3 (regulates)
- SOCS: 
   inputs: STAT (activates)
- PIM1: 
   inputs: STAT (activates)
- STAT: 
   inputs: CISH (inhibits)
- MYC: 
   inputs: STAT (activates)
- CCND: 
   inputs: STAT (activates)
- STAT: 
   inputs: IRF9 (regulates)
- STAT: 
   inputs: EP300 (regulates)
- PTPN11: 
   inputs: GRB2 (regulates)
- GRB2: 
   inputs: SOS (regulates)
- IL22RA1: 
   inputs: PTPN6 (inhibits)
- TYK2: 
   inputs: PTPN6 (inhibits)
- STAT: 
   inputs: PIAS (inhibits)
- IL22RA1: 
   inputs: SOCS (inhibits)
- TYK2: 
   inputs: SOCS (inhibits)
- IL22RA1: 
   inputs: CBL (inhibits)
- TYK2: 
   inputs: CBL (inhibits)
- TYK2: 
   inputs: STAM (activates)
- MYC: 
   inputs: SOS (activates)
- CCND: 
   inputs: SOS (activates)
- BCL2L1: 
   inputs: SOS (activates)
- SPRED: 
   inputs: SOS (activates)
- SPRY: 
   inputs: SOS (activates)